hyodeoxycholic acid (Homo sapiens): relations recorded in Comparative Toxicogenomics Database

hyodeoxycholic acid is produced from lithocholic acid.